MNXR203484: reaction in the MetaNetX namespace

Reaction: UDP-N-acetyl-alpha-D-galactosamine (MNXM1100890) + a neolactoside IV(3)-alpha-NeuAc-nLc4Cer (MNXM163289) = UDP (MNXM1102128) + H(+) (MNXM1) + a neolactoside IV(4)-GalNAc,IV(3)-alpha-NeuAc-nLc4Cer (MNXM743524)
Mass and charge balanced.
Compounds:
- UDP-N-acetyl-alpha-D-galactosamine (MNXM1100890; chebi:67138), C17H25N3O17P2, charge -2, SMILES CC(=O)N[C@H]1[C@@H](OP(=O)([O-])OP(=O)([O-])OC[C@H]2O[C@@H](N3C=CC(=O)NC3=O)[C@H](O)[C@@H]2O)O[C@H](CO)[C@H](O)[C@@H]1O
- a neolactoside IV(3)-alpha-NeuAc-nLc4Cer (MNXM163289; chebi:90390), C41H66N3O31*2, charge -1, SMILES [*]C(=O)N[C@@H](CO[C@@H]1O[C@H](CO)[C@@H](O[C@@H]2O[C@H](CO)[C@H](O)[C@H](O[C@@H]3O[C@H](CO)[C@@H](O[C@@H]4O[C@H](CO)[C@H](O)[C@H](O[C@]5(C(=O)[O-])C[C@H](O)[C@@H](NC(C)=O)[C@H]([C@H](O)[C@H](O)CO)O5)[C@H]4O)[C@H](O)[C@H]3NC(C)=O)[C@H]2O)[C@H](O)[C@H]1O)[C@@H]([*])O
- UDP (MNXM1102128; chebi:58223), C9H11N2O12P2, charge -3, SMILES O=C1C=CN([C@@H]2O[C@H](COP(=O)([O-])OP(=O)([O-])[O-])[C@@H](O)[C@H]2O)C(=O)N1
- H(+) (MNXM1; mnx:PROTON), H, charge 1, SMILES [H+]
- a neolactoside IV(4)-GalNAc,IV(3)-alpha-NeuAc-nLc4Cer (MNXM743524; chebi:145079), C49H79N4O36*2, charge -1, SMILES [*]C(=O)N[C@@H](CO[C@@H]1O[C@H](CO)[C@@H](O[C@@H]2O[C@H](CO)[C@H](O)[C@H](O[C@@H]3O[C@H](CO)[C@@H](O[C@@H]4O[C@H](CO)[C@H](O[C@@H]5O[C@H](CO)[C@H](O)[C@H](O)[C@H]5NC(C)=O)[C@H](O[C@]5(C(=O)[O-])C[C@H](O)[C@@H](NC(C)=O)[C@H]([C@H](O)[C@H](O)CO)O5)[C@H]4O)[C@H](O)[C@H]3NC(C)=O)[C@H]2O)[C@H](O)[C@H]1O)[C@@H]([*])O

The same reaction in each source database:
- Rhea 82011: a neolactoside IV(3)-alpha-NeuAc-nLc4Cer + UDP-N-acetyl-alpha-D-galactosamine = a neolactoside IV(4)-GalNAc,IV(3)-alpha-NeuAc-nLc4Cer + UDP + H(+)
